Source: MetaCyc pathway diagram

Processes:
1. O2 + 2 a reduced ferredoxin [iron-sulfur] cluster + 2 H+ + a palmitoyl-[acp] => 2 H2O + a sapienoyl-[acp] + 2 an oxidized ferredoxin [iron-sulfur] cluster
   catalysed by: acyl-[acyl-carrier protein] 6-desaturase (inhibited by hydrogen peroxide, potassium cyanide)

This is the pathway sapienate biosynthesis

Identifier: PWY-5362
